Kinetic measurements of one enzymatic reaction
Homo sapiens: protein deglycase (EC 3.5.1.124), PARK7 (Q99497). Source: Parkinsonism-associated protein DJ-1/Park7 is a major protein deglycase that repairs methylglyoxal- and glyoxal-glycated cysteine, arginine, and lysine residues (PMID 25416785).
  forward direction; tissue kidney; recombinant; pH 7, 22 °C; kcat 0.28 s^-1, Km(N2-Acetyl-N6-(1-hydroxy-2-oxopropyl)lysine) 0.00035 M

Reaction: H2O + N2-Acetyl-N6-(1-hydroxy-2-oxopropyl)lysine <-> Lactate + N-Acetyllysine (SABIO-RK)
MetaNetX Reaction: MNXR172227